Protein complexes predicted from mass spectrometry experiments, hu.MAP 3.0, confidence level 2 of 6 (1 is the highest)
Organism: Homo sapiens
Each line gives the genes, then the name.

FOXC1, INTS11, INTS5, INTS1, INTS12, INTS4, INTS7, INTS6 -> Complex 06989.1
PPP1R13L, TANC2, ZBTB21 -> Complex 06990.1
HBB, P69905, MSL2, DKK2 -> Complex 06991.1
RNASEH1, MZF1 -> Complex 06992.1
ZNF536, ZEB2, CTBP1, RREB1 -> Complex 06993.1
RAB34, RAB3A, RAB5A, RAB6A, GDI1, RABIF, GDI2, RAB7A, RAB9A, RAB13, RAB8A, RAB4B, RAB10, RAB14, RAB1A, RAB31, RAB32, RAB33A, RAB12, RAB24, RAB33B, RAB1B, RAB6B, RAB22A -> Complex 06994.1
KANK1, FAM117B, GLCCI1 -> Complex 06995.1
IFNA21, IFNA14, TRIM21, IFI44L, IFI44 -> Complex 06996.1
SERPINB9, DDIAS -> Complex 06997.1
MATN4, VPS33B, VIPAS39 -> Complex 06998.1
ICMT, IPO13, ALG1, SPNS1 -> Complex 06999.1
FAM90A26, BRD2, BRD3, FAM90A1 -> Complex 07000.1
GNMT, PABIR3, LACRT -> Complex 07001.1
BHLHE40, CDC25A, CDC25B, HIVEP2, CDC34, EGFLAM, ZNF704, UBE2R2, USP37, TRPV6, FBXW11, BTRC -> Complex 07002.1
AKR1A1, AKR1B1 -> Complex 07003.1
KLKB1, GPHN -> Complex 07004.1
MT-CO2, COX6A1, COX4I1, COX6B1, COX5A -> Complex 07005.1
TFAM, CDC42BPA, ZNF57, KCTD17, FAM89A, NLRP1, THAP9, POLK -> Complex 07006.1
DGCR6, NPAP1 -> Complex 07007.1
TRIM28, ZNF124, ZNF674, KRABD4, KRABD5, ZNF573 -> Complex 07008.1
EXOC5, EXOC3, IL1R2, PRR30, EXOC8, EXOC6, EXOC2, EXOC1, EXOC7, EXOC6B -> Complex 07009.1
CEP104, LOXL4 -> Complex 07010.1
CIAO1, DNA2, CIAO2B -> Complex 07011.1
NUDT16, NUDT16L1 -> Complex 07012.1
PTGFR, DNAJC5, PLAAT1 -> Complex 07013.1
CST5, RAB3GAP1, SIRT2, RAB3GAP2, GPAM -> Complex 07014.1
CRHBP, TNIP1 -> Complex 07015.1
MB, USP38, GALM -> Complex 07016.1
FGF9, FGF20 -> Complex 07017.1
TEDC2, TEDC1, TUBE1 -> Complex 07018.1
ZNF627, ZNF696 -> Complex 07019.1
NACA, RABL6, ZNF544, ZFP1, ZNF227, MAP3K20 -> Complex 07020.1
UNG, COX7A2, UQCRFS1, LYRM7, NDUFAF7 -> Complex 07021.1
NDST3, NDST2, DIPK2B -> Complex 07022.1
METTL23, PRCC, GCC1, SENP6, ZDBF2, PRPF19 -> Complex 07023.1
KIF23, SHCBP1, RACGAP1 -> Complex 07024.1
TGFB1, TGFB3, TGFB2, LTBP3 -> Complex 07025.1
NEFL, VIM, KRT7, IDE, NES, INA -> Complex 07026.1
ZFP36L1, KLHL23 -> Complex 07027.1
PCCA, PCCB, ALDH7A1, FAM81A -> Complex 07028.1
